Ortholog: fusicocca-2,10(14)-diene synthase
KEGG ortholog K14047
Symbol: PADC4
EC: 4.2.3.43

## Reactions catalysed
Geranylgeranyl diphosphate <=> Fusicocca-2,10(14)-diene + Diphosphate (R09123)

## Pathways
Diterpenoid biosynthesis (map00904)
Biosynthesis of secondary metabolites (map01110)

## Functional classification
Enzymes > 4. Lyases > 4.2  Carbon-oxygen lyases > 4.2.3  Acting on phosphates > 4.2.3.43  fusicocca-2,10(14)-diene synthase

## References
Toyomasu T et al. Fusicoccins are biosynthesized by an unusual chimera diterpene synthase in fungi. Proc Natl Acad Sci U S A 104:3084-8 (2007) doi:10.1073/pnas.0608426104
